The pathways of synthesis and metabolism of intracellular cysteine
Cysteine, Glutathione, and Thiol Redox Balance in Astrocytes. Gethin J. McBean. Antioxidants (Basel). 2017 Sep;6(3):62. PMC5618090, F2

The pathways of synthesis and metabolism of intracellular cysteine. Cystine is imported in exchange for glutamate via the xc− cystine-glutamate exchanger and is reduced to cysteine. Cysteine is also generated from methionine as a product of the trans-sulfuration pathway by action of cystathionine-β-synthase (CβS) and cystathionine-γ-lyase (CTH), respectively. Homocysteine and cystathionine are intermediates of the trans-sulfuration pathway. Glutathione (GSH) is synthesised from cysteine and glutamate, by action of γ-glutamylcysteine synthase (GCS), forming γ-glutamylcysteine (γ-glucys), followed by the addition of glycine in a reaction catalysed by glutathione synthase (GS). Oxidation of cysteine to cysteine sulfinic acid (CSA) is catalysed by cysteine dioxygenase (CDO), followed by decarboxylation to taurine. Hydrogen sulfide (H2S) is formed from cysteine by either CβS or CTH. α-kb, α-ketobutyrate.
